MNXR140615: reaction in the MetaNetX namespace

Reaction: nitrite + 2 an oxidized c-type cytochrome + H2O = H(+) + nitroxyl + 2 a reduced c-type cytochrome + O2
Mass and charge balanced.

The same reaction in each source database:
- MetaCyc RXN-16319: nitroxyl + dioxygen + 2 a reduced c-type cytochrome + H+ => nitrite + H2O + 2 an oxidized c-type cytochrome
